Relations of Homo sapiens PPP1CA in PhosphoSitePlus, through Pathway Commons

PPP1CA has its phosphorylation controlled by AKT1 [PMID 12202491, 14633703, 16387841, 16785988, 17202132, 17283141 and 37 more]; CDK1 [PMID 12202491, 14633703, 16387841, 16785988, 17202132, 17283141 and 39 more]; CDK2 [PMID 12202491, 14633703, 16387841, 16785988, 17202132, 17283141 and 37 more]; CDK5 [PMID 12202491, 14633703, 16387841, 16785988, 17202132, 17283141 and 37 more]; LMTK2 [PMID 12202491, 12393858, 14633703, 16387841, 16785988, 17202132 and 38 more]; PRKCA [PMID 9399575].